ANAPC4 (Homo sapiens): relations recorded in PhosphoSitePlus

ANAPC4 has its phosphorylation controlled by CDK1 [PMID 14657031, 18452278, 18669648, 19413330, 19690332, 20363803 and 11 more]; PLK1 [PMID 14657031, 18452278, 18669648, 19413330, 19690332, 20363803 and 11 more].
ANAPC4 has its state changed by CDK1 [PMID 11859075, 14657031, 18452278, 18669648, 19413330, 19690332 and 12 more]; PLK1 [PMID 11859075, 14657031, 18452278, 18669648, 19413330, 19690332 and 12 more].